A drug

[Properties]
  Formula: (C21H29Cl2N3O2)2. C4H4O4
  Exact mass: 966.3383
  Mol weight: 968.82

[Efficacy]
  Bronchodilator, beta2-Adrenergic receptor agonist

[Targets]
  ADRB2

[Pathways of the targets]
  cAMP signaling pathway (hsa04024)
  Neuroactive ligand-receptor interaction (hsa04080)

[Interactions]
  Drug interaction

[Class]
  Cardiovascular agent
  DG01456  Adrenergic receptor agonist
  DG01455  beta-Adrenergic receptor agonist
  DG01452  beta2-Adrenergic receptor agonist

Name of this drug: Picumeterol fumarate (USAN)
KEGG drug D05476

[Classification]
  Drug groups > Cardiovascular agent > DG01456  Adrenergic receptor agonist > DG01455  beta-Adrenergic receptor agonist > DG01452  beta2-Adrenergic receptor agonist
  Target-based classification of drugs > G Protein-coupled receptors > Rhodopsin family > Adrenaline > ADRB2

[Comment]
  Phenethylamine derivative

[Cross-references]
  CAS: 130641-37-1
  PubChem: 47207145
  LigandBox: D05476
